MCAK/KIF2
Organism: Homo sapiens
Source: UniProt family, subfamily

Members (3):
- KIF2A, KIF2B, KIF2C